MNXR115938: glycyl-transfer ribonucleate synthetase

Reaction: diphosphate + a glycyl-[tRNAGly] + AMP = glycine + ATP + a tRNAGly
Not balanced or not checked.
EC numbers: 6.1.1.14 (glycine--tRNA ligase)

The same reaction in each source database:
- MetaCyc GLYCINE--TRNA-LIGASE-RXN: a tRNAGly + glycine + ATP => a glycyl-[tRNAGly] + diphosphate + AMP
- ModelSEED rxn19854 (glycyl-transfer ribonucleate synthetase; GLYCINE--TRNA-LIGASE-RXN.c; Glycine--tRNA ligase; Glycyl translase; Glycyl-tRNA synthetase; glycine-tRNA ligase; glycine:tRNAGly ligase (AMP-forming); glycyl translase; glycyl-tRNA synthetase; glycyl-transfer RNA synthetase; glycyl-transfer ribonucleic acid synthetase): ATP + Glycine + GLY-tRNAs = PPi + AMP + H+ + Charged-GLY-tRNAs
- ModelSEED rxn27908 (Glycyl translase; GLYCINE--TRNA-LIGASE-RXN.m; Glycine--tRNA ligase; Glycyl-tRNA synthetase; glycine-tRNA ligase; glycine:tRNAGly ligase (AMP-forming); glycyl translase; glycyl-tRNA synthetase; glycyl-transfer RNA synthetase; glycyl-transfer ribonucleate synthetase; glycyl-transfer ribonucleic acid synthetase): ATP + Glycine + GLY-tRNAs = PPi + AMP + H+ + Charged-GLY-tRNAs
- ModelSEED rxn38125 (GLYCINE--TRNA-LIGASE-RXN.e; Glycine--tRNA ligase; Glycyl translase; Glycyl-tRNA synthetase; glycine-tRNA ligase; glycine:tRNAGly ligase (AMP-forming); glycyl translase; glycyl-tRNA synthetase; glycyl-transfer RNA synthetase; glycyl-transfer ribonucleate synthetase; glycyl-transfer ribonucleic acid synthetase): ATP + Glycine + GLY-tRNAs = PPi + AMP + H+ + Charged-GLY-tRNAs
